GNG2: pathway-derived functional interactions
Reactome functional interaction network. Organism: Homo sapiens.

GNG2 acts on [activation, same complex, shared input] CDC42, PIK3R1, PLCB1, PLCB2, PLCB3, STRN.
GNG2 acts on [activation, same reaction] LCK, SRC.
GNG2 acts on [activation] BCAR1, CD247, CD3D, CD3E, CD3G, CD4, HLA-DRA, HLA-DRB1, HRAS, MAPK11, MAPK14, NOS3, PIK3CB, PTK2, PTPN11, PTPN6, PXN, RAC1, SHC1, TRAV3, TRB.
GNG2 acts on [catalysis, same complex, shared input] ADCYAP1, ADCYAP1R1, ADM, ADM2, ADORA2A, ADRB1, ADRB2, ADRB3, AVP, AVPR2, CALCA, CALCB, CALCR, CALCRL, CGA, CRH, CRHR1, CRHR2, DRD1, DRD5, FSHB, FSHR, GHRH, GHRHR, GIP, GIPR, GLP1R, GLP2R, GPBAR1, GPHA2, GPHB5, GPR15, GPR150, GPR176, GPR20, GPR25, GPR27, GPR32, GPR39, GPR45, GPR83, GPR84, HRH2, HTR4, HTR6, HTR7, IAPP, INSL3, KCNJ3, KCNJ5, KCNJ6, KCNJ9, LHB, LHCGR, MC1R, MC2R, MC3R, MC4R, MC5R, NPS, NPSR1, P2RY11, PTGDR, PTGER2, PTGER4, PTGIR, PTH, PTH1R, PTH2, PTH2R, PTHLH, RAMP1, RAMP2, RAMP3, RLN2, RLN3, RXFP1, RXFP2, SCT, SCTR, TAAR1, TSHB, TSHR, VIP, VIPR1, VIPR2.
GNG2 acts on [catalysis] ADCY2, ADCY5, ADCY6, CACNA1A, CACNA1B, CACNA1E, GARNL3, RAP1GAP.
GNG2 acts on and is acted on by [activation, same complex, same reaction, shared input] CXCL12, CXCR4.
GNG2 acts on and is acted on by [activation, same complex, shared input] ESR1.
GNG2 acts on and is acted on by [catalysis, same complex, shared input] ADORA2B, GCG, GCGR, GNAS, GNB1, POMC.
GNG2 acts on and is inhibited (-) by [activation, inhibition, same complex, same reaction, shared input] GNAI1, GNAI2, GNAI3, GNAO1, GNAZ.
GNG2 acts on and is inhibited (-) by [activation, inhibition] RGS1.
GNG2 is acted on by [activation, catalysis, same complex, shared input] F2RL2, F2RL3.
GNG2 is acted on by [activation, same complex, shared input] CXCR3, F2R, LPAR1, PF4.
GNG2 is acted on by [activation] AR, ESR2, GRK2, PRKACA, SMO.
GNG2 is acted on by [catalysis, same complex, shared input] CYSLTR1, CYSLTR2, GABBR1, GABBR2, GNA11, GNA14, GNA15, GNAQ, GRIK3, OPN1LW, OPN1SW, OPRM1, PDYN, RHO.
GNG2 is acted on by [catalysis] PDC.
GNG2 is functionally linked, without direction, to [same complex, same reaction, shared input] GNAT3.
GNG2 is functionally linked, without direction, to [same complex, same reaction] OPN1MW3.
GNG2 is functionally linked, without direction, to [same complex, shared input] ACKR3, ADORA1, ADORA3, ADRA1A, ADRA1B, ADRA1D, ADRA2A, ADRA2B, ADRA2C, AGT, AGTR1, AGTR2, ANXA1, APLN, APLNR, APP, ARHGEF6, AVPR1A, AVPR1B, BDKRB1, BDKRB2, BTK, C3, C3AR1, C5, C5AR1, CASR, CBL, CCK, CCKAR, CCKBR, CCL1, CCL13, CCL16, CCL18, CCL19, CCL20, CCL21, CCL23, CCL25, CCL26, CCL27, CCL28, CCL4, CCL5, CCR1, CCR10, CCR2, CCR3, CCR4, CCR5, CCR6, CCR7, CCR8, CCR9, CHRM1, CHRM2, CHRM3, CHRM4, CHRM5, CNR1, CNR2, CORT, CX3CL1, CX3CR1, CXCL1, CXCL10, CXCL11, CXCL13, CXCL16, CXCL2, CXCL3, CXCL5, CXCL6, CXCL8, CXCL9, CXCR1, CXCR2, CXCR5, CXCR6, DRD2, DRD3, DRD4, EDN1, EDN2, EDN3, EDNRA, EDNRB, F2, F2RL1, FFAR1, FFAR2, FFAR3, FFAR4, FPR1, FPR2, FPR3, FZD2, FZD3, FZD4, FZD5, FZD6, GAL, GALR1, GALR2, GALR3, GAST, GHRL, GHSR, GNA12, GNA13, GNAL, GNAT1, GNB2, GNB3, GNB4, GNRH1, GNRH2, GNRHR, GNRHR2, GPER1, GPR132, GPR143, GPR17, GPR18, GPR183, GPR31, GPR37, GPR37L1, GPR4, GPR65, GPR68, GPRC6A, GRM1, GRM2, GRM3, GRM4, GRM5, GRM6, GRM7, GRM8, GRP, GRPR, HCAR1, HCAR2, HCAR3, HCRT, HCRTR1, HCRTR2, HDAC5.
GNG2 is functionally linked, without direction, to [same complex, shared input] HEBP1, HRH1, HRH4, HTR1A, HTR1B, HTR1D, HTR1E, HTR1F, HTR2A, HTR2B, HTR2C, HTR5A, INSL5, KCNJ10, KCNJ12, KCNJ15, KCNJ16, KCNJ2, KCNJ4, KISS1, KISS1R, KNG1, LPAR2, LPAR3, LPAR4, LPAR5, LPAR6, LTB4R, LTB4R2, MCHR1, MCHR2, MLN, MLNR, MT-RNR2, MTNR1A, MTNR1B, NMB, NMBR, NMS, NMU, NMUR1, NMUR2, NPB, NPBWR1, NPBWR2, NPFF, NPFFR1, NPFFR2, NPW, NPY, NPY1R, NPY2R, NPY4R, NPY5R, NTS, NTSR1, NTSR2, OPN4, OPRD1, OPRK1, OPRL1, OXER1, OXGR1, OXT, OXTR, P2RY1, P2RY10, P2RY12, P2RY13, P2RY14, P2RY2, P2RY4, P2RY6, PAK1, PDCL, PENK, PIK3CA, PIK3CG, PIK3R5, PIK3R6, PMCH, PNOC, PPBP, PPY, PROK1, PROK2, PROKR1, PROKR2, PSAP, PTAFR, PTGDR2, PTGER1, PTGER3, PTGFR, PYY, QRFP, QRFPR, RACK1, RXFP3, RXFP4, S1PR2, S1PR3, S1PR4, S1PR5, SAA1, SST, SSTR1, SSTR2, SSTR3, SSTR4, SSTR5, SUCNR1, TAC1, TAC3, TACR1, TACR2, TACR3, TAS1R1, TAS1R2, TAS1R3, TAS2R1, TAS2R10, TAS2R13, TAS2R14, TAS2R16, TAS2R19, TAS2R20, TAS2R3, TAS2R30, TAS2R31, TAS2R38, TAS2R39, TAS2R4, TAS2R40, TAS2R41, TAS2R42, TAS2R43, TAS2R45, TAS2R46, TAS2R5, TAS2R50, TAS2R60, TAS2R7, TAS2R8, TAS2R9, TRH, TRHR, UBQLN1, UTS2, UTS2B.
GNG2 is functionally linked, without direction, to [same complex, shared input] UTS2R, XCL1, XCL2, XCR1.
GNG2 is functionally linked, without direction, to [same complex] GNAT2, GNB5, TGM2.
GNG2 is functionally linked, without direction, to [same reaction] BLK, FGR, FYN, HCK, JAK2, LYN, VAV1, YES1.
GNG2 is functionally linked, without direction, to [shared input] CCL11, NHERF1.
GNG2 is inhibited by (-) [inhibition, same complex, shared input] TBXA2R.
GNG2 is inhibited by (-) [inhibition] GPSM1, GPSM2, GPSM3.